VSIR (Homo sapiens): relations recorded in Comparative Toxicogenomics Database
This database curates links between chemicals and genes. Its gene-to-gene pairs are inferred by rule, often only because both genes are linked to the same chemical, so the cited papers may not show a direct effect.

VSIR has its expression controlled by INS [PMID 28628672]; TGFB1 [PMID 30165855].
VSIR is affected by 17beta-estradiol [PMID 30165855]; 3-isobutyl-1-methyl-7H-xanthine [PMID 28628672]; N(alpha)-methyl-L-tryptophan [PMID 31054353]; N,N,N',N'-tetrakis(2-pyridylmethyl)ethylenediamine [PMID 19013360]; S-(1,2-dichlorovinyl)-L-cysteine [PMID 35811015]; all-trans-retinoic acid [PMID 21934132, 23830798, 33167477]; aristolochic acid A [PMID 33212167]; benzo[a]pyrene [PMID 27901495]; benzo[a]pyrene diol epoxide I [PMID 20382639]; benzo[e]pyrene [PMID 30157460]; bisphenol A [PMID 28628672]; bisphenol F [PMID 28628672]; cisplatin [PMID 27392435, 27594783]; cyclosporin A [PMID 25562108]; dexamethasone [PMID 25047013, 28628672]; diallyl trisulfide [PMID 34995734]; doxorubicin [PMID 29803840]; fenofibrate [PMID 25572481]; fragrance [PMID 24768652]; indometacin [PMID 28628672]; lipopolysaccharide [PMID 35811015]; methapyrilene [PMID 30157460]; paracetamol [PMID 22230336, 29067470, 33387578]; perfluorooctanoic acid [PMID 36326898]; sulforaphane [PMID 31838189].
VSIR is affected by sunitinib [PMID 31533062]; tris(2-butoxyethyl) phosphate [PMID 29024780]; urethane [PMID 28818685]; valproic acid [PMID 23179753, 28001369, 29154799].